Pathway figure: Identification of Transcripts Potentially Involved in Neural Tube Closure Using RNA-sequencing
Paper: Identification of Transcripts Potentially Involved in Neural Tube Closure Using RNA-sequencing. Lexy M. Kindt, et al. Genesis. 2018 Mar;56(3):e23096-e23096. PMC6616371, Figure 3:
Candidate Homo sapiens genes, from OCR of the figure and alias matching: DKK1, RHO, CDC42, GSK3B, APC, LEF1, TCF7, RYK, ROR2

Caption: A) Danio rerio Wnt signaling pathway. Colored stars used as in . B) Table of differentially expressed genes in the Wnt pathway and corresponding expression ratios from the RNA-sequencing data analysis.
